Pathway figure: MicroRNA Regulation of Smooth Muscle Phenotype
Paper: MicroRNA Regulation of Smooth Muscle Phenotype. Sachindra R. Joshi, et al. Mol Cell Pharmacol. ;4(1):1-16. PMC4190587, F2
Possible Homo sapiens genes, matched automatically to the figure's text: FSD1, KLF4, MYOCD

Caption: The signaling pathways illustrate miR-1, miR-25, miR-133a, miR-146a and miR-145 modulation of KLF and Myocardin dependent regulation of contractile gene expression. Red lines indicate silencing of protein expression or inhibition of miRNA expression by pathway components. Green arrows indicate activation or upregulation of the pathway component.
